Caption: Schematic view of five 5AVA biosynthesis pathways and a 5AVA degradation pathway. Five different pathways for potential 5AVA production in Bacillus methanolicus were tested; two pathways have L-lysine as precursor, and three pathways have cadaverine as an intermediate metabolite, obtained by conversion of L-lysine by a lysine decarboxylase (CadA). (A) DavBA pathway: L-lysine conversion to 5AVA by lysine 2-monooxygenase (DavB) and 5-aminovaleramidase (DavA). (B) RaiP pathway: conversion of L-lysine to α-ketolysine by a L-lysine α-oxidase (RaiP) and spontaneous decarboxylation of α-ketolysine in the presence of hydrogen peroxide. (C) SpuI pathway: cadaverine to γ-glutamine-cadaverine (γ-glu-cadaverine) by glutamylpolyamine synthetase (SpuI), with subsequent activity of polyamine:pyruvate transaminase (SpuC), aldehyde dehydrogenase (KauB), and glutamine amidotransferase class I (PauD2); γ-glu-aminopentanal: γ-glutamine-aminopentanal, γ-glu-aminovalerate: γ-glutamine-aminovalerate. (D) PatA pathway: cadaverine to 5-aminopentanal through activity of putrescine aminase (PatA) and 5-aminopentanal conversion to 5AVA by 5-aminopentanal dehydrogenase (PatD). (E) Puo pathway: cadaverine to 5-aminopentanal through activity of putrescine oxidase (Puo), followed by 5AVA formation by PatD. 5AVA is degraded to glutarate by GABAse activity, a combination of γ-aminobutyrate aminotransferase (GabT) and succinate semialdehyde dehydrogenase (GabD), although this activity was not found in B. methanolicus ().
Paper: Evaluation of Heterologous Biosynthetic Pathways for Methanol-Based 5-Aminovalerate Production by Thermophilic Bacillus methanolicus. Luciana Fernandes Brito, et al. Front Bioeng Biotechnol. 2021;9:686319. PMC8274714, F1
Pathway figure: Evaluation of Heterologous Biosynthetic Pathways for Methanol-Based 5-Aminovalerate Production by Thermophilic Bacillus methanolicus
